One subsystem of Model Exported from COBRA Toolbox (BioModels MODEL2408040004), a genome-scale metabolic model of an unnamed organism: 18 reactions and 10 genes.

reaction | equation | compartment | EC | gene rule | PMID
EMP1 | beta-D-Glucose ⇌ Alpha-D-glucose | cytoplasm | 5.1.3.3 | - | -
EMP3 | Adenosine 5'-triphosphate + Alpha-D-glucose → Adenosine 5'-diphosphate + alpha-D-Glucose 6-phosphate | cytoplasm | 2.7.1.1, 2.7.1.199 | - | -
EMP10 | Adenosine 5'-diphosphate + 1,3-Bisphospho-D-glycerate ⇌ Adenosine 5'-triphosphate + 3-Phospho-D-glycerate | cytoplasm | 2.7.2.3 | COBRAProtein31 | -
EMP11 | 3-Phospho-D-glycerate ⇌ 2-Phospho-D-glycerate | cytoplasm | 5.4.2.12 | COBRAProtein32 | -
EMP12 | 2-Phospho-D-glycerate ⇌ H2O + Phosphoenolpyruvate | cytoplasm | 4.2.1.11 | COBRAProtein33 | -
EMP13 | Adenosine 5'-diphosphate + Phosphoenolpyruvate → Adenosine 5'-triphosphate + Pyruvate | cytoplasm | 2.7.1.40 | - | -
EMP2 | Adenosine 5'-triphosphate + beta-D-Glucose → Adenosine 5'-diphosphate + beta-D-Glucose 6-phosphate | cytoplasm | 2.7.1.1 | - | -
PPP18 | beta-D-Glucose 6-phosphate + NADP+ → Hydron + NADPH + 6-Phospho-D-glucono-1,5-lactone | cytoplasm | 1.1.1.49 | - | -
PPP19 | H2O + 6-Phospho-D-glucono-1,5-lactone → 6-Phospho-D-gluconate | cytoplasm | 3.1.1.31 | - | -
EMP9 | Orthophosphate + D-Glyceraldehyde 3-phosphate + NAD+ ⇌ Hydron + 1,3-Bisphospho-D-glycerate + NADH | cytoplasm | 1.2.1.12 | COBRAProtein30 | -
EMP14 | Pyruvate + Hydron + NADH ⇌ D-Lactate + NAD+ | cytoplasm | 1.1.1.27 | - | -
BUTAN2 | Hydron + NADH + Acetaldehyde ⇌ Ethanol + NAD+ | cytoplasm | 1.1.1.1 | COBRAProtein65 | -
EMP5 | Adenosine 5'-triphosphate + beta-D-Fructose 6-phosphate → Adenosine 5'-diphosphate + beta-D-Fructose 1,6-bisphosphate | cytoplasm | 2.7.1.11 | COBRAProtein25 | -
EMP6 | H2O + beta-D-Fructose 1,6-bisphosphate → Orthophosphate + beta-D-Fructose 6-phosphate | cytoplasm | 3.1.3.11 | - | -
EMP4 | alpha-D-Glucose 6-phosphate ⇌ beta-D-Fructose 6-phosphate | cytoplasm | 5.3.1.9 | COBRAProtein24 | -
EMP7 | beta-D-Fructose 1,6-bisphosphate ⇌ Dihydroxyacetone phosphate + D-Glyceraldehyde 3-phosphate | cytoplasm | 4.1.2.13 | COBRAProtein28 | -
EMP8 | Dihydroxyacetone phosphate ⇌ D-Glyceraldehyde 3-phosphate | cytoplasm | 5.3.1.1 | COBRAProtein29 | -
EMP19 | Adenosine 5'-triphosphate + Acetate + CoA → Pyrophosphate + Acetyl-CoA + Adenosine 5'-monophosphate | cytoplasm | 6.2.1.1 | COBRAProtein47 | -

Subsystem: Glycolysis / Gluconeogenesis